Ureidoglycolate hydrolase (allA, PA1514)

Organism: Pseudomonas aeruginosa PAO1
Location: Cytoplasmic
General function: Involved in ureidoglycolate hydrolase activity
Specific function: Involved in the anaerobic utilization of allantoin. Reinforces the induction of genes involved in the degradation of allantoin and glyoxylate by producing glyoxylate

Metabolites:
(S)-Ureidoglycolic acid; Ammonia; Ammonium; Carbon dioxide; Glyoxylic acid; Hydrogen ion; Urea; Water

Gene Ontology:
Function: catalytic activity; hydrolase activity; hydrolase activity, acting on carbon-nitrogen (but not peptide) bonds; hydrolase activity, acting on carbon-nitrogen (but not peptide) bonds, in linear amidines; ureidoglycolate hydrolase activity
Process: allantoin catabolic process; allantoin metabolic process; amine metabolic process; metabolic process; nitrogen compound metabolic process